Pathway: UMP biosynthesis via de novo pathway
Organism: Ectopseudomonas mendocina (strain ymp) (Pseudomonas mendocina)

Class: Pyrimidine metabolism

Sub-pathway: (S)-dihydroorotate from bicarbonate
Step 2 of 3: Aspartate carbamoyltransferase catalytic subunit, gene pyrB (Pmen_0397), UniProt A4XPA4, EC 2.1.3.2
  carbamoyl phosphate + L-aspartate = N-carbamoyl-L-aspartate + phosphate + H(+) [RHEA:20013]
  Function: Catalyzes the condensation of carbamoyl phosphate and aspartate to form carbamoyl aspartate and inorganic phosphate, the committed step in the de novo pyrimidine nucleotide biosynthesis pathway.
  Evidence for the pathway: by sequence model
Step 3 of 3: Dihydroorotase, gene pyrC (Pmen_1392), UniProt A4XS41, EC 3.5.2.3
  (S)-dihydroorotate + H2O = N-carbamoyl-L-aspartate + H(+) [RHEA:24296]
  Cofactors: Zn(2+)
  Evidence for the pathway: by sequence model

Sub-pathway: orotate from (S)-dihydroorotate (quinone route)
Step 1 of 1: Dihydroorotate dehydrogenase (quinone), gene pyrD (Pmen_3011), UniProt A4XWQ0, EC 1.3.5.2
  (S)-dihydroorotate + a quinone = orotate + a quinol [RHEA:30187]
  Cofactors: FMN
  Location: Cell membrane; Peripheral membrane protein
  Function: Catalyzes the conversion of dihydroorotate to orotate with quinone as electron acceptor.
  Evidence for the pathway: by sequence model
